Organism: Buchnera aphidicola subsp. Acyrthosiphon pisum (strain APS) (Acyrthosiphon pisum symbiotic bacterium)

Sub-pathway: phenylpyruvate from prephenate
Step 1 of 1: Bifunctional chorismate mutase/prephenate dehydratase, gene pheA (BU392), UniProt P57472, EC 5.4.99.5, 4.2.1.51
  chorismate = prephenate [RHEA:13897]
  prephenate + H(+) = 3-phenylpyruvate + CO2 + H2O [RHEA:21648]
  Location: Cytoplasm
  Function: Catalyzes the Claisen rearrangement of chorismate to prephenate and the decarboxylation/dehydration of prephenate to phenylpyruvate.
  Evidence for the pathway: by similarity

Pathway: L-phenylalanine biosynthesis (amino-acid biosynthesis) in Buchnera aphidicola subsp. Acyrthosiphon pisum (strain APS) (Acyrthosiphon pisum symbiotic bacterium).
